Type: protein
Organism: Homo sapiens

Targets:
[this protein] increases the expression of CCNB1 by transcriptional regulation. PMID 20008130
[this protein] increases the expression of CDKN1C by transcriptional regulation. PMID 20008130
[this protein] increases the expression of ELK1 by transcriptional regulation. PMID 20008130
[this protein] increases the expression of JUN by transcriptional regulation. PMID 20008130
[this protein] represses the expression of EGR1 by transcriptional regulation. PMID 20008130
[this protein] represses the expression of MYC by transcriptional regulation (indirect). PMID 20008130

Regulator: HLX
Identifier: Q14774
Protein name: H2.0-like homeobox protein